Organism: Bos taurus
Type: enzyme
General function: Involved in electron carrier activity

Associated metabolites
Heme

Protein: Cytochrome P4501A1 (gene cyp1A1, UniProt Q95KN3, BMDBP01457)